# C-C motif chemokine 24
KEGG ortholog K21097
Symbol: CCL24

Pathways
  Cytokine-cytokine receptor interaction (map04060)
  Viral protein interaction with cytokine and cytokine receptor (map04061)
  Chemokine signaling pathway (map04062)

Functional classification
  KEGG Orthology (KO) > Brite Hierarchies > Protein families: signaling and cellular processes > Cytokines and neuropeptides
  Cytokines and neuropeptides > Cytokines > Chemokines

Genes in model organisms
  Homo sapiens (human): CCL24
  Mus musculus (house mouse): Ccl24
  Rattus norvegicus (rat): Ccl24

References
  Patel VP et al. Molecular and functional characterization of two novel human C-C chemokines as inhibitors of two distinct classes of myeloid progenitors. J Exp Med 185:1163-72 (1997) PMID:9104803
